Regulon: LexA regulon
Organism: Shewanella baltica OS155
Source: RegPrecise 3
Regulator type: Transcription factor
Regulation mode: repressor
Size: 18 genes in 11 operons
Method: comparative genomics reconstruction; positions are relative to the first gene's start codon
Biological process: SOS response
Effector: DNA damage
Regulator family: LexA
Regulator locus tag: Sbal_0156
Regulog: LexA - Shewanellaceae

Regulated operons:
Operon recN
  Sites: TACTGTATATAAAATCAGTA at -72 (score 5.8); TACTGTTTATCAATACAGTG at -50 (score 5.6)
  recN (Sbal_3153): DNA repair protein RecN
Operon dinG-SO1818-SO1817
  Site: CACTGTTATTATGTACAGCA at -43 (score 5.4)
  dinG (Sbal_1629): ATP-dependent helicase DinG/Rad3
  SO1818 (Sbal_1628): protein of unknown function DUF81
  SO1817 (Sbal_1627): Primosomal replication protein N prime-like protein
Operon recA-recX
  Site: TACTGTATGATTGTACAGTA at -127 (score 5.6)
  recA (Sbal_3117): Recombinase A
  recX (Sbal_3116): Regulatory protein RecX
Operon lexA-sulA
  Sites: TACTGTATATACTAACAGTA at -45 (score 5.9); AACTGTATAGAAAAACAGGA at -26 (score 5)
  lexA (Sbal_0156): SOS-response repressor and protease LexA (EC 3.4.21.88)
  sulA (Sbal_0155): Cell division inhibitor sulA
Operon umuD-umuC
  Site: TGCTGTATATAATTACAGTG at -30 (score 5.6)
  umuD (Sbal_3554): DNA polymerase V, subunit UmuD
  umuC (Sbal_3553): DNA polymerase V, subunit UmuC
Operon topB
  Site: TACTGTAATTATATCCAGTG at -32 (score 5.6)
  topB (Sbal_2736): DNA topoisomerase III (EC 5.99.1.2)
Operon yebG-yebR
  Site: TACTGTATATAAAAACAGTG at -31 (score 6)
  yebG (Sbal_2450): SOS regulon DNA damage-inducible protein
  yebR (Sbal_2449): COG1956, GAF domain-containing protein
Operon dinB
  Site: TACTGTTTTTATATACAGTA at -43 (score 6.1)
  dinB (Sbal_0935): DNA polymerase IV (EC 2.7.7.7)
Operon recG
  Site: ATATGTATAAATTCACAGTG at -21 (score 4.3)
  recG (Sbal_0346): ATP-dependent DNA helicase RecG (EC 3.6.1.-)
Operon ogr
  Site: CACTGTTTAAAAATACAGTA at -63 (score 5.8)
  ogr (Sbal_1278): phage transcriptional activator, Ogr/delta
Operon umuD-umuC
  Site: TACTGTTCATACGTACAGTA at -34 (score 5.6)
  umuD (Sbal_2352): DNA polymerase V, subunit UmuD
  umuC (Sbal_2353): DNA polymerase V, subunit UmuC
